# The Phosphoinositide-interacting Protein (PIRT) Family (TC 8.A.64)

Transporter Classification Database family. Class 8: Accessory Factors Involved in Transport; subclass 8.A: Auxiliary transport proteins. 8 transport systems.

8.A.64.1.1  PIRT (phosphoinositide-interacting protein) of 137 aas and 2 TMSs. Regulates Trp-CC channels (TC# 1.A.4) (Tang et al. 2015) including TRPM8 (Hilton et al. 2018). PIRT also regulates the ATP-activated P2X3 channel (TC# 1.A.7.1.6) in bladder cells (Gao et al. 2015). Calmodulin binds to the PIRT C-terminal alpha-helix, and a cholesterol-recognition amino acid consensus (CRAC) domain in the outer leaflet of the first transmembrane helix of PIRT binds to a number of cholesterol-derivatives including cholecalciferol and oxytocin, which explains the role of PIRT in regulating various ion channels (Sisco et al. 2020).
  Example: PIRT of Homo sapiens
  Protein: PIRT (P0C851) - Phosphoinositide-interacting protein - Homo sapiens (Human) - 2 TMS - Membrane / Multi-pass membrane protein

8.A.64.1.2  TMEM100 or PIRT of 134 aas and 2 TMSs.
  Example: PIRT of Takifugu rubripes (Japanese pufferfish) (Fugu rubripes)
  Protein: tmem100a (H2S6T4) - Uncharacterized protein - Takifugu rubripes (Japanese pufferfish) - 2 TMS

8.A.64.1.3  Uncharacterized protein of 339 aas and 2 TMSs.
  Example: UP of Helobdella robusta (Californian leech)
  Protein: T1FSK4 - Uncharacterized protein - Helobdella robusta (Californian leech) - 2 TMS

8.A.64.1.4  Uncharacterized protein of 292 aas and 2 TMSs
  Example: UP of Branchiostoma floridae (Florida lancelet) (Amphioxus)
  Protein: C3YWK0 - Putative uncharacterized protein - Branchiostoma floridae (Florida lancelet) - 2 TMS

8.A.64.1.5  Uncharacterized protein of 161 aas and 2 TMSs.
  Example: UP of Capitella teleta (Polychaete worm)
  Protein: R7U286 - Uncharacterized protein - Capitella teleta (Polychaete worm) - 2 TMS

8.A.64.1.6  Uncharacteerized protein of 331 aas and 2 TMSs.
  Example: UP of Piriformospora indica
  Protein: G4TJ44 - Uncharacterized protein - Piriformospora indica (strain DSM 11827) - 2 TMS

8.A.64.1.7  Pirt of 147 aas and 2 TMSs.
  Example: Pirt of Xenopus tropicalis (Western clawed frog) (Silurana tropicalis)
  Protein: F6SPX3 - Uncharacterized protein - Xenopus tropicalis (Western clawed frog) - 2 TMS

8.A.64.1.8  Transmembrane protein 100, TMEM100 of 134 aas and 2 TMSs. It plays a role during embryonic arterial endothelium differentiation and vascular morphogenesis through the ACVRL1 receptor-dependent signaling pathway upon stimulation by bone morphogenetic proteins, such as GDF2/BMP9 and BMP10. It is also involved in the regulation of nociception, acting as a modulator of the interaction between TRPA1 and TRPV1, two molecular sensors and mediators of pain signals in dorsal root ganglia (DRG) neurons. Mechanistically, it weakens their interaction, thereby releasing the inhibition of TRPA1 by TRPV1 and increasing the single-channel open probability of the TRPA1-TRPV1 complex. It is expressed together with these two TRP channel proteins in odontoblasts (Liu et al. 2021). Upregulation of the DRG protein, TMEM100, facilitates dry-skin-induced pruritus by enhancing TRPA1 channel function (Pan et al. 2022).
  Example: TMEM100 of Homo sapiens
  Protein: TMEM100 (Q9NV29) - Transmembrane protein 100 - Homo sapiens (Human) - 2 TMS - Cell membrane / Multi-pass membrane protein